# Rudiviridae protease
KEGG ortholog K27825

Functional classification
- KEGG Orthology (KO) > Not Included in Pathway or Brite > Unclassified: genetic information processing > Viral proteins
